Reaction: Unspecified-Ion-Or-Solute [side 1] = Unspecified-Ion-Or-Solute [side 2]
Mass and charge balanced. Transport between compartments.
Compounds:
- Unspecified-Ion-Or-Solute (MNXM722395; seedM:cpd29618)

The same reaction in each source database:
- ModelSEED: Unspecified-Ion-Or-Solute [outside] = Unspecified-Ion-Or-Solute [inside]
- ModelSEED: Unspecified-Ion-Or-Solute [inside] = Unspecified-Ion-Or-Solute [outside]

Names: RXN0-1804.ce; TRANS-RXN-86.cp

Source identifiers: ModelSEED rxn28607, ModelSEED rxn29103
MetaNetX MNXR178388
